A glycan

[Properties]
  Mass: 1842.6
  Composition: (Glc)3 (GlcNAc)1 (Man)7

Name of this glycan: (Glc)3 (GlcNAc)1 (Man)7
KEGG glycan G04719

[Cross-references]
  CCSD
  GlyTouCan: G40350YP
  JCGGDB: JCGG-STR011152
